# FLRT2
Organism: Homo sapiens
Protein name: Leucine-rich repeat transmembrane protein FLRT2

Ligands in cell-cell communication lists:
1. FLRT2 (Leucine-rich repeat transmembrane protein FLRT2): listed by CellChatDB v2, ConnectomeDB2025; FLRT signalling; cell-cell contact; inferred from the human pair; PMID 27091502, 16440004
2. UNC5C (Netrin receptor UNC5C): listed by Cellinker (via LIANA), ConnectomeDB2025; inferred from the human pair; PMID 26633812
3. FLT4 (Vascular endothelial growth factor receptor 3): listed by Cellinker (via LIANA)
4. FN1 (Fibronectin): listed by ConnectomeDB2025; inferred from the human pair; PMID 24585683
5. UNC5A (Netrin receptor UNC5A): listed by ConnectomeDB2025; most lists have ligand and receptor the other way round; inferred from the human pair; PMID 26633812
6. UNC5B (Netrin receptor UNC5B): listed by ConnectomeDB2025; most lists have ligand and receptor the other way round; inferred from the human pair; PMID 21673655, 26633812
7. UNC5D (Netrin receptor UNC5D): listed by ConnectomeDB2025; most lists have ligand and receptor the other way round; inferred from the human pair; PMID 21673655, 26633812